Target: LRFN4
Organism: Homo sapiens
Identifier: Q6PJG9
Protein name: Leucine-rich repeat and fibronectin type-III domain-containing protein 4

Regulation collected from pathway and interaction resources:
PTPRD (Receptor-type tyrosine-protein phosphatase delta) acts on LRFN4 [Cellinker, Wojtowicz2020; PMID 32822567]
PTPRF (Receptor-type tyrosine-protein phosphatase F) acts on LRFN4 [Cellinker, Wojtowicz2020; PMID 32822567]
PTPRS (Receptor-type tyrosine-protein phosphatase S) acts on LRFN4 [Cellinker, Wojtowicz2020; PMID 32822567]

Intercellular roles and location: adhesion, cell adhesion, cell surface, cell surface ligand, ligand, plasma membrane, plasma membrane transmembrane, transmembrane, transmembrane predicted